Type: protein
Organism: Homo sapiens

Curated causal relations that act on it:
- PRKCA (Protein kinase C alpha type) down-regulates the activity of [this protein] by phosphorylation at Ser239 (LIRGVKSsGKVVYFT), Ser625 (PIVGSNGsSRLQDSR), Thr590 (PALLEHRtGRYAPTI), Thr276 (DGIMYYLtPQWDKIL), Thr19 (GAVPSEAtKRDQNLK).
  Evidence (PMID 21864610; Sus scrofa): We demonstrated that the isoforms GlyT1a, GlyT1b, and GlyT1c were constitutively phosphorylated, and that phosphorylation was dramatically enhanced, in a time dependent fashion, after PKC activation by phorbol ester. The phosphorylation was PKC-dependent, since pre-incubation of the cells with bisindolylmaleimide I, a selective PKC inhibitor, abolished the phorbol ester-induced phosphorylation. Blotting with specific anti-phospho-tyrosine antibodies did not yield any signal that could correspond to GlyT1 tyrosine phosphorylation, suggesting that the phosphorylation occurs at serine and/or threonine residues. These results together suggest that conventional PKCα and/or β are responsible for the downregulation of glycine transport. We further analyzed the effect of more specific inhibitors to PKCα and PKCβ on the GlyT1 activity. As shown in Fig. 4, panels C-F, incubation of the cells with varying concentrations of the PKCβ inhibitors (referred as PKCβ inhibitor and LY333531) or the PKCα/γ (HDBBE) inhibitors did not prevent the reduction of glycine uptake triggered by PMA, suggesting that PKCα and PKCβ together regulate GlyT1 activity.
- PRKCB (Protein kinase C beta type) down-regulates the activity of [this protein] by phosphorylation at Thr590 (PALLEHRtGRYAPTI), Ser625 (PIVGSNGsSRLQDSR), Thr19 (GAVPSEAtKRDQNLK), Ser239 (LIRGVKSsGKVVYFT), Thr276 (DGIMYYLtPQWDKIL).
  Evidence (PMID 21864610; Sus scrofa): We demonstrated that the isoforms GlyT1a, GlyT1b, and GlyT1c were constitutively phosphorylated, and that phosphorylation was dramatically enhanced, in a time dependent fashion, after PKC activation by phorbol ester. The phosphorylation was PKC-dependent, since pre-incubation of the cells with bisindolylmaleimide I, a selective PKC inhibitor, abolished the phorbol ester-induced phosphorylation. Blotting with specific anti-phospho-tyrosine antibodies did not yield any signal that could correspond to GlyT1 tyrosine phosphorylation, suggesting that the phosphorylation occurs at serine and/or threonine residues. These results together suggest that conventional PKCα and/or β are responsible for the downregulation of glycine transport. We further analyzed the effect of more specific inhibitors to PKCα and PKCβ on the GlyT1 activity. As shown in Fig. 4, panels C-F, incubation of the cells with varying concentrations of the PKCβ inhibitors (referred as PKCβ inhibitor and LY333531) or the PKCα/γ (HDBBE) inhibitors did not prevent the reduction of glycine uptake triggered by PMA, suggesting that PKCα and PKCβ together regulate GlyT1 activity.

Regulated entity: SLC6A9
Identifier: P48067-2
Protein name: Sodium- and chloride-dependent glycine transporter 1